Curated chemical-gene interactions, Comparative Toxicogenomics Database
Organism: Homo sapiens

Effects on cell and tissue processes:
- the compound affects mitochondrial DNA metabolic process, in Fetal Blood (PMID 32653801)
- the compound inhibits the reaction [NADP results in increased oxidative demethylation], in Liver, Microsomes (PMID 8498088)
- the compound inhibits the reaction [[NADP results in increased oxidative demethylation] which results in decreased methylation of tangeretin], in Liver, Microsomes (PMID 8498088)
- the compound inhibits the reaction [[NADP results in increased oxidative demethylation] which results in increased chemical synthesis of Formaldehyde], in Liver, Microsomes (PMID 8498088)

Compound: aminobenzothiazole compound (MeSH C523775)
